EC 1.3.1.81: (+)-pulegone reductase

Reaction catalysed:
- (1R,4S)-menthone + NADP(+) = (R)-pulegone + NADPH + H(+)
- (2R,5R)-isomenthone + NADP(+) = (R)-pulegone + NADPH + H(+)
Comments:
- NADH cannot replace NADPH as reductant.
- The Delta(8,9)-double bond of (+)-cis-isopulegone and the Delta(1,2)-double bond of (+-)-piperitone are not substrates.
- The enzyme from peppermint (Mentha x piperita) converts (+)-pulegone into both (-)-menthone and (+)-isomenthone at a ratio of 70:30 for native enzyme but it does not catalyze the reverse reaction.
Class: Oxidoreductases (EC 1.-.-.-) > Acting on the CH-CH group of donors (EC 1.3.-.-) > With NAD(+) or NADP(+) as acceptor (EC 1.3.1.-)
Rhea reactions: (1R,4S)-menthone + NADP(+) = (R)-pulegone + NADPH + H(+) (RHEA:25641); (2R,5R)-isomenthone + NADP(+) = (R)-pulegone + NADPH + H(+) (RHEA:25645)
Pathways recorded on its proteins:
- Secondary metabolite biosynthesis; terpenoid biosynthesis (1)

Swiss-Prot proteins (1 in 1 organisms):
- Mentha piperita (Peppermint) (Mentha aquatica x Mentha spicata): Q6WAU0
